MNXR176370: RXN-12345.c

Reaction: UNKNOWN + adenosine + chorismate = 6-amino-6-deoxyfutalosine
Not balanced or not checked.
Compounds:
- UNKNOWN (MNXM1104964; seedM:cpd28297)
- adenosine (MNXM1105760; chebi:16335), C10H13N5O4, charge 0, SMILES NC1=NC=NC2=C1N=CN2[C@@H]1O[C@H](CO)[C@@H](O)[C@H]1O
- chorismate (MNXM337; chebi:29748), C10H8O6, charge -2, SMILES C=C(O[C@@H]1C=C(C(=O)[O-])C=C[C@H]1O)C(=O)[O-]
- 6-amino-6-deoxyfutalosine (MNXM41844; chebi:64286), C19H18N5O6, charge -1, SMILES NC1=NC=NC2=C1N=CN2[C@@H]1O[C@H](CCC(=O)C2=CC(C(=O)[O-])=CC=C2)[C@@H](O)[C@H]1O

The same reaction in each source database:
- ModelSEED rxn22790 (RXN-12345.c): Adenosine + Chorismate + UNKNOWN = 6-amino-6-deoxyfutalosine
